Central metabolism in the S
A Tale of Three Species: Adaptation of Sodalis glossinidius to Tsetse Biology, Wigglesworthia Metabolism, and Host Diet. Rebecca J. Hall, et al. mBio. 2019 Jan-Feb;10(1):e02106-18. PMC6315101, F1

Overview of central metabolism in the S. glossinidius metabolic network. Functional (yellow) and nonfunctional (white) pathway components are indicated, with the S. glossinidius and S. praecaptivus gene associations given in black and blue type, respectively. Reactions for which new evidence has suggested that they might be functional are given in orange. The TCA cycle is complete, and transporters for l-arginine, l-glutamate, and l-aspartate are present. PPC and the reactions that connected ornithine with the TCA cycle are pseudogenized. There is evidence from the new genome annotation that the l-arginine biosynthesis pathway from l-glutamate may not be entirely pseudogenized, as previously thought (). Selected coreactants are included. Asterisks indicate biomass components.

Possible Homo sapiens genes, matched automatically to the figure's text: CS, MDH2, SART3, OS4
